# P2X2
Class: ligand-gated ion channel
Family: P2X receptors
Genes: human P2RX2; mouse P2rx2; rat P2rx2

Ligands:
1. Endogenous: ATP (agonist; pEC50 5.8; rat; PMID 18600475)
2. Approved drug: suramin (antagonist; pIC50 5.0; rat; PMID 12213051)
3. NF770 (antagonist; pIC50 7.0-8.0; human; PMID 23253448)
4. NF778 (antagonist; pIC50 7.0-8.0; human; PMID 23253448)
5. PSB-10211 (antagonist; pIC50 7.0; human; PMID 23253448)